Organism: Mycobacterium bovis (strain ATCC BAA-935 / AF2122/97)

Member: Bifunctional protein FolD, gene folD (BQ2027_MB3391C), UniProt Q7TWN0, EC 1.5.1.5, 3.5.4.9
  (6R)-5,10-methylene-5,6,7,8-tetrahydrofolate + NADP(+) = (6R)-5,10-methenyltetrahydrofolate + NADPH [RHEA:22812]
  (6R)-5,10-methenyltetrahydrofolate + H2O = (6R)-10-formyltetrahydrofolate + H(+) [RHEA:23700]
  Evidence for the pathway: by sequence model
Member: Serine hydroxymethyltransferase 1, gene glyA1 (BQ2027_MB1123), UniProt P59953, EC 2.1.2.1
  (6R)-5,10-methylene-5,6,7,8-tetrahydrofolate + glycine + H2O = (6S)-5,6,7,8-tetrahydrofolate + L-serine [RHEA:15481]
  Cofactors: pyridoxal 5'-phosphate
  Location: Cytoplasm
  Function: Catalyzes the reversible interconversion of serine and glycine with tetrahydrofolate (THF) serving as the one-carbon carrier. This reaction serves as the major source of one-carbon groups required for the biosynthesis of purines, thymidylate, methionine, and other important biomolecules. Also exhibits THF-independent aldolase activity toward beta-hydroxyamino acids, producing glycine and aldehydes, via a retro-aldol mechanism.
  Evidence for the pathway: by sequence model
Member: Serine hydroxymethyltransferase 2, gene glyA2 (BQ2027_MB0071C), UniProt Q7U2X3, EC 2.1.2.1
  (6R)-5,10-methylene-5,6,7,8-tetrahydrofolate + glycine + H2O = (6S)-5,6,7,8-tetrahydrofolate + L-serine [RHEA:15481]
  Cofactors: pyridoxal 5'-phosphate
  Location: Cytoplasm
  Evidence for the pathway: by sequence model

Pathway: tetrahydrofolate interconversion (one-carbon metabolism) in Mycobacterium bovis (strain ATCC BAA-935 / AF2122/97).
